3-hydroxykynurenate (cpd34632) in ModelSEED biochemistry

formula C10H6NO4, charge -1, mass 204.162; SMILES O=C([O-])c1[nH]c2ccccc2c(=O)c1O; InChIKey KOPSWXCGBMDQDZ-UHFFFAOYSA-M

Synonyms: 3-hydroxykynurenic acid

MetaCyc CPD-18536

Formed in:
- H2O + NADP + 3-Hydroxyquinaldic acid <=> NADPH + H+ + 3-hydroxykynurenate (rxn41522, EC 1.17.1.-)
- (3R)-4-(2-aminophenyl)-3-hydroxy-2,4-dioxobutanoate => H2O + 3-hydroxykynurenate (rxn47586)